MNXR110776: bromobenzene,NADPH:oxygen oxidoreductase (RH-hydroxylating or -epoxidizing)

Reaction: H(+) (MNXM1) + bromobenzene (MNXM7135) + O2 (MNXM735438) + NADPH (MNXM738702) = Bromobenzene-2,3-oxide (MNXM4493) + NADP(+) (MNXM5) + H2O (WATER)
Mass and charge balanced.
EC numbers: 1.14.14.-; 1.14.14.1 (unspecific monooxygenase)

The same reaction in each source database:
- KEGG R07068 (bromobenzene,NADPH:oxygen oxidoreductase (RH-hydroxylating or -epoxidizing)): Bromobenzene + NADPH + Oxygen + H+ <=> Bromobenzene-2,3-oxide + NADP+ + H2O
- ModelSEED rxn04871 (bromobenzene, NADPH:oxygen oxidoreductase (RH-hydroxylating or -epoxidizing); -epoxidizing); Bromobenzene, NADPH:oxygen oxidoreductase (RH-hydroxylating or; R07068): NADPH + O2 + H+ + Bromobenzene = H2O + NADP + Bromobenzene-2,3-oxide
- VMH HMR_7048: O2 + h + Nicotinamide adenine dinucleotide phosphate - reduced + Bromobenzene => Water + Nicotinamide adenine dinucleotide phosphate + Bromobenzene-2,3-Oxide
